atrazine degradation III (MetaCyc pathway)

3 reactions in ModelSEED biochemistry, ordered through shared intermediates.

1. H2O + Atrazine <=> H+ + Cl- + Hydroxyatrazine
  Atrazine chlorohydrolase, rxn06933; EC 3.8.1.8
2. H2O + H+ + Hydroxyatrazine => 2,4-Dihydroxy-6-(N'-ethyl)amino-1,3,5-triazine + 2-Propanamine
  RXN-8938.c, rxn25244
3. H2O + Atrazine => H+ + Cl-
  unnamed reaction, rxn42106; EC 3.8.1.8

Classes: Atrazine Degradation; s-Triazine Degredation; Aromatic Compound Degradation; Degradation/Utilization/Assimilation